Curated chemical-gene interactions, Comparative Toxicogenomics Database
Organism: Carassius auratus

The compound results in increased expression of mRNA:
- FSHB (PMID 20864192)

Interactions in context:
- Fluoxetine inhibits the reaction [the compound results in increased expression of FSHB mRNA] (PMID 20864192)
- the compound promotes the reaction [Fluoxetine results in increased expression of LHR mRNA] (PMID 20864192)

Compound: 17,20-dihydroxy-4-pregnen-3-one (MeSH C007433)
